# GDP-L-fucose synthase (fcl, b2052, UniProt P32055); also called GDP-4-keto-6-deoxy-D-mannose-3,5-epimerase-4-reductase

Organism: Escherichia coli K-12 MG1655
EC: 1.1.1.271
Location: Cytoplasm
General function: Involved in catalytic activity
Specific function: Two step NADP-dependent conversion of GDP-4-dehydro-6- deoxy-D-mannose to GDP-fucose, involving an epimerase and a reductase reaction

## Pathways
Amino sugar and nucleotide sugar metabolism II (PW000887); Mannose Metabolism (PW000822); colanic acid building blocks biosynthesis (PW000951)

## Metabolites
GDP-4-Dehydro-6-deoxy-D-mannose; GDP-4-dehydro-6-deoxy-α-D-mannose; GDP-4-Dehydro-6-L-deoxygalactose; GDP-4-Oxo-L-fucose; GDP-L-Fucose; GDP-β-L-fucose; Hydrogen ion; NADP; NADPH

## Gene Ontology
Function: binding; catalytic activity; coenzyme binding; cofactor binding
Process: cellular metabolic process; metabolic process

## References
PMID 9473059, PMID 7815923, PMID 9278503, PMID 16738553, PMID 9097040, PMID 9862812, PMID 8759852